Pathway figure: Willin, an Upstream Component of the Hippo Signaling Pathway, Orchestrates Mammalian Peripheral Nerve Fibroblasts
Paper: Willin, an Upstream Component of the Hippo Signaling Pathway, Orchestrates Mammalian Peripheral Nerve Fibroblasts. Susana Moleirinho, et al. PLoS One. 2013;8(4):e60028. PMC3620498, F7
Possible Homo sapiens genes, matched automatically to the figure's text: FRMD6, YY1AP1, EGFR

Caption: Ectopic expression of Willin activates the Hippo signaling pathway and YAP translocation from the nucleus to the cytoplasm. It also promotes wound closure by directional migration without increased cellular proliferation and induces down-regulation of ephrinB2 and EGFR expression. Knockdown of Willin expression further supports the aforementioned findings.
